Aspirin promotes apoptosis and inhibits proliferation by blocking G0/G1 into S phase in rheumatoid arthritis fibroblast-like synoviocytes via downregulation of JAK/STAT3 and NFKB signaling pathway
Aspirin promotes apoptosis and inhibits proliferation by blocking G0/G1 into S phase in rheumatoid arthritis fibroblast-like synoviocytes via downregulation of JAK/STAT3 and NF-κB signaling pathway. Xiaoqi Zhang, et al. Int J Mol Med. 2018 Dec;42(6):3135-3148. PMC6202076, F0

Network of drug-target genes and DPT-associated genes and their enrichment analysis. (A) DrugBank was used to find 11 primary and DPTs of aspirin (red); STRING was used to find 300 secondary DPT-interacting proteins (green); Cytoscape was used to create a PPI network of all 311 genes. (B) Cytohubba was used to find network hub genes by degree, and the top 10 hub genes are displayed (red, high score; yellow, low score). The second hub gene-UBC was not suitable as a hub gene, thus was removed. DPT, direct protein target; STRING, Search Tool for the Retrieval of Interacting Genes/Proteins; PPI, protein-protein interaction. Network of drug-target genes and DPT-associated genes and their enrichment analysis. (C) DAVID was used to analyze GO annotations (biological process) of all 311 genes. The top 12 terms were selected according to P-value. (D) The top 12 KEGG pathways enriched for all 311 genes were identified using the aforementioned method. DAVID, Database for Annotation, Visualization and Integrated Discovery; KEGG, Kyoto Encyclopedia of Genes and Genomes; GO, gene ontology.

Candidate Homo sapiens genes, from OCR of the figure and alias matching: PTOS2, PTOS1, CDK2, AKT1, MYC, TP53, EP300, CREBBP, RELA, NFKB1, NFKBIA, IKBKB
